Organism: Mus musculus

Ligands in cell-cell communication lists:
1. Cdhr5 (Cadherin-related family member 5): listed by NicheNet v1; predicted

Receptor: Cdhr2
Protein name: Cadherin-related family member 2